Potential biotargets associated with the CI−AKI
The Potential Biotherapeutic Targets of Contrast-Induced Acute Kidney Injury. Alice Shasha Cheng, et al. Int J Mol Sci. 2023 May;24(9). PMC10178966, F3

The potential biotargets associated with the CI−AKI. CM-induced apoptosis can be regulated by miRNAs (miRNA 21, miRNA 30-e-5p), and BH3, which can be through Bcl2 family (Bak and Bax), to regulate the caspase 3-mediated apoptosis in CI−AKI, suggesting that they may be potential targets. CM-induced inflammation can be regulated by Nod-like receptor pyrin containing 3 (Nlrp3) inflammasome activated caspase−1 then divide the IL−1β and IL−18 to activate inflammatory response. Brush border enzyme dipeptidase-1 (DPEP−1) is closely related to tubular reabsorption of contrast and plays an important role in CI−AKI. TLR4 has a high level of expression in contrast-induced injuries, and the activation of TLR4 can induce the NLRP3 inflammasome and NF−κB signaling pathway. CM-induced ROS can be regulated by Tet2 and NADPH oxidases (NOXs), vascular NOXs to regulate ROS generation during cellular oxidation, and by epigenetic mechanisms. For example, Tet2 signaling can specifically recruit the histone deacetylases 2 (Hdac2) to inhibit IL−6 transcription during cellular oxidation. In addition, nuclear factor erythroid 2-related factor (Nrf2) can regulate Sirt3/SOD2 in contrast-induced oxidative stress. HDAC9 promote the expression of thioredoxin-interacting protein (TXNIP), thus increasing susceptibility to CI−AKI

Automatic matches of the figure's words to Homo sapiens gene names (unchecked): TLR4, HDAC9, NLRP3, DPEP1, TET2, PDCD4, TXNIP, BAX, SIRT3, IL33
